Candidate Homo sapiens genes, from OCR of the figure and alias matching: RHO, PFKFB3, PHGDH, SHMT2, SMAD2, SMAD3, SMAD4, MTOR

Caption: Soft ECM causes signalling through the Rho-mDia axis, which is often paired with the assembly of actin filaments and upregulation of the mevalonate pathway. Additionally, the same integrin receptors can bind the latency complex of TGF-β thereby causing release of the mature ligand. This, together with YAP/TAZ, then takes over the actin filament synthesis and by increasing the expression of key enzymes in the glycolysis and glutaminolysis the TGF-β and YAP/TAZ axis produce stiffer ECM. Stiff ECM causes the integrin signalling to shift to the Rho-ROCK axis, which is paired with myosin II synthesis and subsequently contraction. Additionally, ROCK promotes YAP/TAZ to be localised in the nucleus to promote a feedforward loop towards stiff ECM and myofibroblast contraction. By inhibiting key points in the feedforward loop, such as the mevalonate pathway with statins109–112, glycolysis with Anlotinib104, lactate production by GSK2837808A106, or glutaminolysis with BPTES107,108, it might be possible to break the loop and thereby switch the fibrotic cascades back to regenerative cascades
Paper: A two-way street – cellular metabolism and myofibroblast contraction. Anne Noom, et al. NPJ Regen Med. 2024;9(NA). PMC10991391, F5
Pathway figure: Cellular metabolism and myofibroblast contraction cascades
